OptFlux repository model iCyn731: Toluene degradation
Organism: an organism that the file does not name
1 reaction and 1 gene.
The model file names no subsystems; reactions are grouped by the subsystem or pathway that their identifiers have in BiGG, VMH, KEGG or MetaCyc, so a group may be only a fragment of its pathway.

1. (3S)-3-Hydroxyacyl-CoA:NAD+ oxidoreductase (rxn03860), EC 1.1.1.35
   NAD + (Hydroxymethylphenyl)succinyl-CoA ⇌ NADH + H+ + Benzoylsuccinyl-CoA  (cytosol)
   Genes: Cyan7425_3065